D-glycero-D-manno-heptose 7-phosphate biosynthesis in Leptospira interrogans serogroup Icterohaemorrhagiae serovar Lai (strain 56601)

Class: Carbohydrate biosynthesis

Sub-pathway: D-glycero-alpha-D-manno-heptose 7-phosphate and D-glycero-beta-D-manno-heptose 7-phosphate from sedoheptulose 7-phosphate
Step 1 of 1: Phosphoheptose isomerase, gene gmhA (LA_2092), UniProt Q8F4E9, EC 5.3.1.28
  2 D-sedoheptulose 7-phosphate = D-glycero-alpha-D-manno-heptose 7-phosphate + D-glycero-beta-D-manno-heptose 7-phosphate [RHEA:27489]
  Cofactors: Zn(2+)
  Location: Cytoplasm
  Function: Catalyzes the isomerization of sedoheptulose 7-phosphate in D-glycero-D-manno-heptose 7-phosphate.
  Evidence for the pathway: by sequence model
